One subsystem of OptFlux repository model iIN800, a genome-scale metabolic model of Saccharomyces cerevisiae S288C: 2 reactions and 1 gene.

1. D-arabinose dehydrogenase [NAD(P)+] heavy chain, EC 1.1.1.117
   NAD(+)_C21H27N7O14P2 + D-arabinose_C5H10O5 -> NADH_C21H29N7O14P2 + D-arabinono-1,4-lactone_C5H8O5  (cytosol)
   Genes: ARA1

2. D-arabinose dehydrogenase [NAD(P)+] heavy chain, EC 1.1.1.117
   D-arabinose_C5H10O5 + NADP(+)_C21H28N7O17P3 -> NADPH_C21H30N7O17P3 + D-arabinono-1,4-lactone_C5H8O5  (cytosol)
   Genes: ARA1

Subsystem: Arabinose metabolism